Curated chemical-gene interactions, Comparative Toxicogenomics Database
Organism: Mus musculus

The compound affects the expression of protein:
- Acp5 (PMID 31966594)

Interactions in context:
- the compound inhibits the reaction [Hydrogen Peroxide results in increased expression of ACP5 mRNA] (PMID 31966594)
- the compound inhibits the reaction [Doxorubicin results in increased expression of ACSL4 mRNA] (PMID 38984448)
- the compound inhibits the reaction [Doxorubicin results in increased expression of ACSL4 protein] (PMID 38984448)
- the compound inhibits the reaction [Doxorubicin results in increased expression of and results in increased phosphorylation of ACSL4 protein] (PMID 38984448)
- the compound affects the reaction [MYH6 protein modified form affects the phosphorylation of AKT1 protein] (PMID 31078745)
- [the compound co-treated with Oleanolic Acid] inhibits the reaction [IGF1 protein results in increased phosphorylation of AKT1 protein] (PMID 31441181)
- the compound inhibits the reaction [Hydrogen Peroxide results in increased expression of CALCR mRNA] (PMID 31966594)
- the compound inhibits the reaction [Lipopolysaccharides results in increased expression of CCL2 mRNA] (PMID 28991528)
- the compound inhibits the reaction [Lipopolysaccharides promotes the reaction [CD14 protein binds to TLR4 protein]] (PMID 23000519)
- [the compound co-treated with MYH6 protein modified form co-treated with Lipopolysaccharides] affects the expression of CD86 protein (PMID 31078745)
- the compound inhibits the reaction [MYH6 protein modified form results in increased expression of CD86 protein] (PMID 31078745)
- the compound inhibits the reaction [Lipopolysaccharides results in increased phosphorylation of CHUK protein] (PMID 23000519)
- the compound inhibits the reaction [Doxorubicin results in increased secretion of [CKM protein binds to CKB protein]] (PMID 38984448)
- the compound inhibits the reaction [Hydrogen Peroxide results in increased expression of CTSK mRNA] (PMID 31966594)
- Deoxyglucose affects the reaction [the compound affects the reaction [MYH6 protein modified form affects the secretion of [IL12A protein binds to EBI3 protein]]] (PMID 31078745)
- the compound affects the reaction [MYH6 protein modified form affects the secretion of [IL12A protein binds to EBI3 protein]] (PMID 31078745)
- [the compound co-treated with MYH6 protein modified form co-treated with Lipopolysaccharides] affects the secretion of [IL12A protein binds to EBI3 protein] (PMID 31078745)
- the compound inhibits the reaction [Doxorubicin promotes the reaction [FTH1 protein binds to NCOA4 protein]] (PMID 38984448)
- the compound inhibits the reaction [Doxorubicin results in decreased expression of FTH1 mRNA] (PMID 38984448)
- the compound inhibits the reaction [Doxorubicin results in decreased expression of FTH1 protein] (PMID 38984448)
- the compound inhibits the reaction [Doxorubicin results in increased degradation of FTH1 protein] (PMID 38984448)
- the compound inhibits the reaction [Corticosterone results in decreased expression of GJA1 protein] (PMID 40054743)
- the compound inhibits the reaction [Doxorubicin results in decreased expression of GPX4 mRNA] (PMID 38984448)
- the compound inhibits the reaction [Doxorubicin results in decreased expression of GPX4 protein] (PMID 38984448)
- the compound inhibits the reaction [MYH6 protein modified form results in increased expression of IFNG protein] (PMID 31078745)
- [the compound co-treated with Oleanolic Acid] inhibits the reaction [IGF1 protein results in increased phosphorylation of MTOR protein] (PMID 31441181)
- the compound inhibits the reaction [Lipopolysaccharides results in increased phosphorylation of IKBKB protein] (PMID 23000519)
- Deoxyglucose affects the reaction [the compound affects the reaction [MYH6 protein modified form affects the secretion of IL10 protein]] (PMID 31078745)
- the compound affects the reaction [MYH6 protein modified form affects the secretion of IL10 protein] (PMID 31078745)
- [the compound co-treated with MYH6 protein modified form co-treated with Lipopolysaccharides] affects the secretion of IL10 protein (PMID 31078745)
- the compound inhibits the reaction [MYH6 protein modified form results in decreased expression of IL10 protein] (PMID 31078745)
- the compound inhibits the reaction [Lipopolysaccharides results in increased expression of IL1B mRNA] (PMID 28991528)
- the compound inhibits the reaction [Lipopolysaccharides results in increased secretion of IL1B protein] (PMID 28991528)
- Deoxyglucose affects the reaction [the compound affects the reaction [MYH6 protein modified form affects the secretion of IL6 protein]] (PMID 31078745)
- [the compound co-treated with MYH6 protein modified form co-treated with Lipopolysaccharides] affects the secretion of IL6 protein (PMID 31078745)
- the compound inhibits the reaction [Lipopolysaccharides results in increased expression of IL6 mRNA] (PMID 28991528)
- the compound inhibits the reaction [MYH6 protein modified form results in increased expression of IL6 protein] (PMID 31078745)
- the compound inhibits the reaction [Lipopolysaccharides results in increased phosphorylation of JAK2 protein] (PMID 28991528)
- the compound affects the reaction [MYH6 protein modified form affects the expression of LDHA mRNA] (PMID 31078745)
- the compound affects the reaction [MYH6 protein modified form affects the phosphorylation of MTOR protein] (PMID 31078745)
- the compound affects the reaction [MYH6 protein modified form affects the expression of PFKL mRNA] (PMID 31078745)
- the compound affects the reaction [MYH6 protein modified form affects the expression of PKM mRNA] (PMID 31078745)
- the compound affects the reaction [MYH6 protein modified form affects the expression of SLC2A1 mRNA] (PMID 31078745)
- the compound inhibits the reaction [MYH6 protein modified form results in increased expression of TNF protein] (PMID 31078745)
- the compound inhibits the reaction [MYH6 protein modified form results in increased expression of TNNI3 protein] (PMID 31078745)
- the compound inhibits the reaction [Doxorubicin results in decreased expression of NCOA4 protein] (PMID 38984448)
- the compound inhibits the reaction [Hydrogen Peroxide results in increased expression of NFATC1 mRNA] (PMID 31966594)
- the compound inhibits the reaction [Lipopolysaccharides affects the localization of and results in increased activity of NFKB1 protein] (PMID 23000519)
- the compound inhibits the reaction [Lipopolysaccharides results in increased expression of NOS2 mRNA] (PMID 23000519)
- the compound inhibits the reaction [[Lipopolysaccharides results in increased expression of NOS2 protein] which results in increased abundance of Nitric Oxide] (PMID 23000519)
- the compound inhibits the reaction [Doxorubicin results in increased expression of PTGS2 mRNA] (PMID 38984448)
- the compound inhibits the reaction [Doxorubicin results in increased expression of PTGS2 protein] (PMID 38984448)
- the compound inhibits the reaction [Lipopolysaccharides affects the localization of and results in increased phosphorylation of and results in increased activity of RELA protein] (PMID 23000519)
- the compound inhibits the reaction [Lipopolysaccharides affects the localization of and results in increased phosphorylation of STAT3 protein] (PMID 28991528)
- the compound inhibits the reaction [Lipopolysaccharides results in increased secretion of TNF protein] (PMID 28991528)
- the compound inhibits the reaction [Corticosterone results in increased expression of TSPO protein] (PMID 40054743)

Effects on cell and tissue processes:
- [the compound co-treated with Oleanolic Acid] inhibits the reaction [IGF1 protein results in increased apoptotic process], in Podocytes, Cell Line, Transformed (PMID 31441181)
- Metformin affects the reaction [[the compound co-treated with MYH6 protein modified form] affects cellular respiration], in Spleen, Dendritic Cells (PMID 31078745)
- [MYH6 protein modified form co-treated with Lipopolysaccharides co-treated with the compound] affects cellular respiration, in Spleen, Dendritic Cells (PMID 31078745)
- [the compound co-treated with MYH6 protein modified form] affects cellular respiration, in Spleen, Dendritic Cells (PMID 31078745)
- [MYH6 protein modified form co-treated with Lipopolysaccharides co-treated with the compound] affects dendritic cell proliferation, in Spleen, Dendritic Cells (PMID 31078745)
- the compound inhibits the reaction [Doxorubicin results in increased ferroptosis], in Heart (PMID 38984448)
- Deoxyglucose affects the reaction [[the compound co-treated with MYH6 protein modified form] affects glycolytic process], in Spleen, Dendritic Cells (PMID 31078745)
- Metformin affects the reaction [[the compound co-treated with MYH6 protein modified form] affects glycolytic process], in Spleen, Dendritic Cells (PMID 31078745)
- [MYH6 protein modified form co-treated with Lipopolysaccharides co-treated with the compound] affects glycolytic process, in Spleen, Dendritic Cells (PMID 31078745)
- the compound inhibits the reaction [MYH6 protein modified form results in increased leukocyte migration involved in inflammatory response], in Heart (PMID 31078745)
- [the compound affects lipid oxidation] which affects the abundance of Malondialdehyde, in Serum (PMID 31966594)
- the compound inhibits the reaction [Hydrogen Peroxide results in increased positive regulation of cell population proliferation], in RAW 264.7 Cells (PMID 31966594)
- the compound inhibits the reaction [Lipopolysaccharides results in increased positive regulation of cytokine production involved in inflammatory response], in Microglia, Cell Line (PMID 28991528)
- the compound inhibits the reaction [[Lipopolysaccharides results in increased positive regulation of hydrogen peroxide biosynthetic process] which results in increased abundance of Hydrogen Peroxide], in Microglia, Cell Line (PMID 23000519)
- the compound inhibits the reaction [Lipopolysaccharides results in increased positive regulation of microglial cell activation], in Brain, Microglia (PMID 23000519)
- the compound inhibits the reaction [Lipopolysaccharides results in increased positive regulation of neuroinflammatory response], in Microglia, Cell Line (PMID 28991528)
- the compound inhibits the reaction [Lipopolysaccharides results in increased positive regulation of neuroinflammatory response], in Neurons, Microglia, Cells, Cultured (PMID 23000519)
- the compound inhibits the reaction [Lipopolysaccharides results in increased positive regulation of oxidative stress-induced neuron death], in Neurons, Microglia, Cells, Cultured (PMID 23000519)
- the compound inhibits the reaction [Lipopolysaccharides results in increased positive regulation of oxidative stress-induced neuron death], in Brain, Neurons, Microglia (PMID 23000519)
- the compound inhibits the reaction [Hydrogen Peroxide results in increased positive regulation of reactive oxygen species biosynthetic process], in RAW 264.7 Cells (PMID 31966594)
- the compound inhibits the reaction [[Lipopolysaccharides results in increased positive regulation of reactive oxygen species biosynthetic process] which results in increased abundance of Reactive Oxygen Species], in Microglia, Cell Line (PMID 23000519)
- the compound affects response to oxidative stress, in Serum (PMID 31966594)
- the compound inhibits the reaction [MYH6 protein modified form results in increased T cell proliferation], in Spleen, T-Lymphocytes (PMID 31078745)

Compound: protosappanin A (MeSH C090723)
